Kinetic measurements of one enzymatic reaction
Escherichia coli: Hydrolases (EC 3), hinT (P0ACE7). Source: Phosphoramidate pronucleotides: a comparison of the phosphoramidase substrate specificity of human and Escherichia coli histidine triad nucleotide binding proteins (PMID 17217311).
  - forward direction; rate law Michaelis-Menten; recombinant; pH 7.2, 25 °C; kcat 0.56 ± 0.07 s^-1, Km([2-(3-Indolyl)-1(S)-(methylcarbamoyl)ethyl]phosphoramidic acid 5'-guanosyl ester) 6.7e-05 ± 1.4e-05 M, kcat/Km([2-(3-Indolyl)-1(S)-(methylcarbamoyl)ethyl]phosphoramidic acid 5'-guanosyl ester) 8000 ± 3000 M^-1 s^-1, concentration([2-(3-Indolyl)-1(S)-(methylcarbamoyl)ethyl]phosphoramidic acid 5'-guanosyl ester) 4e-06 to 5e-05 M
Homo sapiens: Hydrolases (EC 3), HINT1 (P49773). Source: Phosphoramidate pronucleotides: a comparison of the phosphoramidase substrate specificity of human and Escherichia coli histidine triad nucleotide binding proteins (PMID 17217311).
  - forward direction; tissue CEM cell; rate law Michaelis-Menten; recombinant; pH 7.2, 25 °C; kcat/Km([2-(3-Indolyl)-1(S)-(methylcarbamoyl)ethyl]phosphoramidic acid 5'-guanosyl ester) 370 ± 80 M^-1 s^-1, concentration([2-(3-Indolyl)-1(S)-(methylcarbamoyl)ethyl]phosphoramidic acid 5'-guanosyl ester) 4e-06 to 5e-05 M, kcat 0.024 ± 0.002 s^-1, Km([2-(3-Indolyl)-1(S)-(methylcarbamoyl)ethyl]phosphoramidic acid 5'-guanosyl ester) 6.5e-05 ± 9e-06 M

Reaction: H2O + [2-(3-Indolyl)-1(S)-(methylcarbamoyl)ethyl]phosphoramidic acid 5'-guanosyl ester <-> GMP + L-Tryptophan methylamide (SABIO-RK)
MetaNetX Reaction: MNXR131391